# NMDA receptor complex (Grin1, Grin2a, Grin2b)
Organism: Mus musculus
Source: CORUM 5.0

Subunits:
- Grin1
- Grin2a
- Grin2b